Type 2A phosphatase activator TIP41 (TIP41, UniProt Q12199)

Organism: Saccharomyces cerevisiae S288C

Function
Involved in negative regulation of the TOR signaling pathway in response to type of available nitrogen source. Indirectly activates the PP2A phosphatase SIT4 via interaction with its suppressor TAP42. This interaction is enhanced under nitrogen limitation conditions. Also has a role in regulation of NPR1 in response to nitrogen limitation.

Reactions it takes part in
Type 2A phosphatase activator TIP41 + Phosphate => Phosphorylated TIP41; catalysed by Serine/threonine-protein kinase TOR
Phosphorylated TIP41 => Type 2A phosphatase activator TIP41 + Phosphate; catalysed by Serine/threonine-protein phosphatase PP1-1